Heterotrimeric GTP-binding protein coupled receptor signaling pathway (through G alpha i, adenylate cyclase and cAMP) ( GPCR signaling (G alpha i) ) (part 9 of 13)
Source: INOH, through Pathway Commons. Organism: Homo sapiens.
These relations were computed from reaction records, so a cited paper may support only one of the underlying steps. Where INOH names a whole class, such as kinases, every member is listed, tested or not.

Relations between its molecules:
- Found in complexes with one another: FZD6, WNT9A [PMID 14734786].
- Found in complexes with one another: FZD6, WNT9B [PMID 14734786].
- Found in complexes with one another: FZD7, GNAI1, GNB3, GNGT2 [PMID 14734786].
- Found in complexes with one another: FZD7, GNAI2, GNB5 [PMID 14734786].
- Found in complexes with one another: AGT, FZD7 [PMID 14734786].
- Found in complexes with one another: AREG, FZD7 [PMID 14734786].
- Found in complexes with one another: AVP, FZD7 [PMID 14734786].
- Found in complexes with one another: BDNF, FZD7 [PMID 14734786].
- Found in complexes with one another: BMP10, FZD7 [PMID 14734786].
- Found in complexes with one another: BMP15, FZD7 [PMID 14734786].
- Found in complexes with one another: BMP2, FZD7 [PMID 14734786].
- Found in complexes with one another: BMP3, FZD7 [PMID 14734786].
- Found in complexes with one another: BMP4, FZD7 [PMID 14734786].
- Found in complexes with one another: BMP5, FZD7 [PMID 14734786].
- Found in complexes with one another: BMP6, FZD7 [PMID 14734786].
- Found in complexes with one another: BMP7, FZD7 [PMID 14734786].
- Found in complexes with one another: BMP8B, FZD7 [PMID 14734786].
- Found in complexes with one another: BTC, FZD7 [PMID 14734786].
- Found in complexes with one another: CALCA, FZD7 [PMID 14734786].
- Found in complexes with one another: CALCB, FZD7 [PMID 14734786].
- Found in complexes with one another: CCK, FZD7 [PMID 14734786].
- Found in complexes with one another: CD40LG, FZD7 [PMID 14734786].
- Found in complexes with one another: CD80, FZD7 [PMID 14734786].
- Found in complexes with one another: CD86, FZD7 [PMID 14734786].
- Found in complexes with one another: CGA, FZD7 [PMID 14734786].
- Found in complexes with one another: CRH, FZD7 [PMID 14734786].
- Found in complexes with one another: CSF2, FZD7 [PMID 14734786].
- Found in complexes with one another: CSF3, FZD7 [PMID 14734786].
- Found in complexes with one another: CXCL8, FZD7 [PMID 14734786].
- Found in complexes with one another: DBI, FZD7 [PMID 14734786].
- Found in complexes with one another: DHH, FZD7 [PMID 14734786].
- Found in complexes with one another: DLL1, FZD7 [PMID 14734786].
- Found in complexes with one another: DLL3, FZD7 [PMID 14734786].
- Found in complexes with one another: DLL4, FZD7 [PMID 14734786].
- Found in complexes with one another: EDN1, FZD7 [PMID 14734786].
- Found in complexes with one another: EDN2, FZD7 [PMID 14734786].
- Found in complexes with one another: EDN3, FZD7 [PMID 14734786].
- Found in complexes with one another: EGF, FZD7 [PMID 14734786].
- Found in complexes with one another: EPO, FZD7 [PMID 14734786].
- Found in complexes with one another: EREG, FZD7 [PMID 14734786].
- Found in complexes with one another: FASLG, FZD7 [PMID 14734786].
- Found in complexes with one another: FGF1, FZD7 [PMID 14734786].
- Found in complexes with one another: FGF10, FZD7 [PMID 14734786].
- Found in complexes with one another: FGF11, FZD7 [PMID 14734786].
- Found in complexes with one another: FGF13, FZD7 [PMID 14734786].
- Found in complexes with one another: FGF14, FZD7 [PMID 14734786].
- Found in complexes with one another: FGF16, FZD7 [PMID 14734786].
- Found in complexes with one another: FGF17, FZD7 [PMID 14734786].
- Found in complexes with one another: FGF18, FZD7 [PMID 14734786].
- Found in complexes with one another: FGF19, FZD7 [PMID 14734786].
- Found in complexes with one another: FGF2, FZD7 [PMID 14734786].
- Found in complexes with one another: FGF20, FZD7 [PMID 14734786].
- Found in complexes with one another: FGF21, FZD7 [PMID 14734786].
- Found in complexes with one another: FGF22, FZD7 [PMID 14734786].
- Found in complexes with one another: FGF23, FZD7 [PMID 14734786].
- Found in complexes with one another: FGF3, FZD7 [PMID 14734786].
- Found in complexes with one another: FGF4, FZD7 [PMID 14734786].
- Found in complexes with one another: FGF5, FZD7 [PMID 14734786].
- Found in complexes with one another: FGF6, FZD7 [PMID 14734786].
- Found in complexes with one another: FGF7, FZD7 [PMID 14734786].
- Found in complexes with one another: FGF8, FZD7 [PMID 14734786].
- Found in complexes with one another: FGF9, FZD7 [PMID 14734786].
- Found in complexes with one another: FSHB, FZD7 [PMID 14734786].
- Found in complexes with one another: FZD7, GAL [PMID 14734786].
- Found in complexes with one another: FZD7, GAST [PMID 14734786].
- Found in complexes with one another: FZD7, GCG [PMID 14734786].
- Found in complexes with one another: FZD7, GDF10 [PMID 14734786].
- Found in complexes with one another: FZD7, GDF11 [PMID 14734786].
- Found in complexes with one another: FZD7, GDF2 [PMID 14734786].
- Found in complexes with one another: FZD7, GDF3 [PMID 14734786].
- Found in complexes with one another: FZD7, GDF5 [PMID 14734786].
- Found in complexes with one another: FZD7, GDF6 [PMID 14734786].
- Found in complexes with one another: FZD7, GDF7 [PMID 14734786].
- Found in complexes with one another: FZD7, GDF9 [PMID 14734786].
- Found in complexes with one another: FZD7, GDNF [PMID 14734786].
- Found in complexes with one another: FZD7, GH1 [PMID 14734786].
- Found in complexes with one another: FZD7, GHRH [PMID 14734786].
- Found in complexes with one another: FZD7, GIP [PMID 14734786].
- Found in complexes with one another: FZD7, GNRH1 [PMID 14734786].
- Found in complexes with one another: FZD7, GRP [PMID 14734786].
- Found in complexes with one another: FZD7, HBEGF [PMID 14734786].
- Found in complexes with one another: FZD7, HGF [PMID 14734786].
- Found in complexes with one another: FZD7, IFNA1 [PMID 14734786].
- Found in complexes with one another: FZD7, IFNA10 [PMID 14734786].
- Found in complexes with one another: FZD7, IFNA13 [PMID 14734786].
- Found in complexes with one another: FZD7, IFNA14 [PMID 14734786].
- Found in complexes with one another: FZD7, IFNA16 [PMID 14734786].
- Found in complexes with one another: FZD7, IFNA17 [PMID 14734786].
- Found in complexes with one another: FZD7, IFNA2 [PMID 14734786].
- Found in complexes with one another: FZD7, IFNA21 [PMID 14734786].
- Found in complexes with one another: FZD7, IFNA4 [PMID 14734786].
- Found in complexes with one another: FZD7, IFNA5 [PMID 14734786].
- Found in complexes with one another: FZD7, IFNA6 [PMID 14734786].
- Found in complexes with one another: FZD7, IFNA7 [PMID 14734786].
- Found in complexes with one another: FZD7, IFNA8 [PMID 14734786].
- Found in complexes with one another: FZD7, IFNB1 [PMID 14734786].
- Found in complexes with one another: FZD7, IFNG [PMID 14734786].
- Found in complexes with one another: FZD7, IFNW1 [PMID 14734786].
- Found in complexes with one another: FZD7, IGF1 [PMID 14734786].
- Found in complexes with one another: FZD7, IGF2 [PMID 14734786].
- Found in complexes with one another: FZD7, IHH [PMID 14734786].
- Found in complexes with one another: FZD7, IL10 [PMID 14734786].
- Found in complexes with one another: FZD7, IL11 [PMID 14734786].
- Found in complexes with one another: FZD7, IL12A [PMID 14734786].
- Found in complexes with one another: FZD7, IL12B [PMID 14734786].
- Found in complexes with one another: FZD7, IL13 [PMID 14734786].
- Found in complexes with one another: FZD7, IL15 [PMID 14734786].
- Found in complexes with one another: FZD7, IL16 [PMID 14734786].
- Found in complexes with one another: FZD7, IL17A [PMID 14734786].
- Found in complexes with one another: FZD7, IL18 [PMID 14734786].
- Found in complexes with one another: FZD7, IL1A [PMID 14734786].
- Found in complexes with one another: FZD7, IL1B [PMID 14734786].
- Found in complexes with one another: FZD7, IL3 [PMID 14734786].
- Found in complexes with one another: FZD7, IL4 [PMID 14734786].
- Found in complexes with one another: FZD7, IL5 [PMID 14734786].
- Found in complexes with one another: FZD7, IL6 [PMID 14734786].
- Found in complexes with one another: FZD7, IL7 [PMID 14734786].
- Found in complexes with one another: FZD7, IL9 [PMID 14734786].
- Found in complexes with one another: FZD7, INHA [PMID 14734786].
- Found in complexes with one another: FZD7, INHBA [PMID 14734786].
- Found in complexes with one another: FZD7, INHBB [PMID 14734786].
- Found in complexes with one another: FZD7, INHBC [PMID 14734786].
- Found in complexes with one another: FZD7, INHBE [PMID 14734786].
- Found in complexes with one another: FZD7, INS [PMID 14734786].
- Found in complexes with one another: FZD7, JAG1 [PMID 14734786].
- Found in complexes with one another: FZD7, JAG2 [PMID 14734786].
- Found in complexes with one another: FZD7, KITLG [PMID 14734786].
- Found in complexes with one another: FZD7, KNG1 [PMID 14734786].
- Found in complexes with one another: FZD7, LEP [PMID 14734786].
- Found in complexes with one another: FZD7, LHB [PMID 14734786].
- Found in complexes with one another: FZD7, LIF [PMID 14734786].
- Found in complexes with one another: FZD7, LTA [PMID 14734786].
- Found in complexes with one another: FZD7, MLN [PMID 14734786].
- Found in complexes with one another: FZD7, MSTN [PMID 14734786].
- Found in complexes with one another: FZD7, NDP [PMID 14734786].
- Found in complexes with one another: FZD7, NGF [PMID 14734786].
- Found in complexes with one another: FZD7, NODAL [PMID 14734786].
- Found in complexes with one another: FZD7, NPPA [PMID 14734786].
- Found in complexes with one another: FZD7, NPY [PMID 14734786].
- Found in complexes with one another: FZD7, NRG1 [PMID 14734786].
- Found in complexes with one another: FZD7, NRG2 [PMID 14734786].
- Found in complexes with one another: FZD7, NRG3 [PMID 14734786].
- Found in complexes with one another: FZD7, NRG4 [PMID 14734786].
- Found in complexes with one another: FZD7, NTF3 [PMID 14734786].
- Found in complexes with one another: FZD7, NTF4 [PMID 14734786].
- Found in complexes with one another: FZD7, OXT [PMID 14734786].
- Found in complexes with one another: FZD7, PDGFA [PMID 14734786].
- Found in complexes with one another: FZD7, PDGFB [PMID 14734786].
- Found in complexes with one another: FZD7, POMC [PMID 14734786].
- Found in complexes with one another: FZD7, PPY [PMID 14734786].
- Found in complexes with one another: FZD7, PRL [PMID 14734786].
- Found in complexes with one another: FZD7, PRLH [PMID 14734786].
- Found in complexes with one another: FZD7, PYY [PMID 14734786].
- Found in complexes with one another: FZD7, SCT [PMID 14734786].
- Found in complexes with one another: FZD7, SHH [PMID 14734786].
- Found in complexes with one another: FZD7, SST [PMID 14734786].
- Found in complexes with one another: FZD7, TAC1 [PMID 14734786].
- Found in complexes with one another: FZD7, TAC3 [PMID 14734786].
- Found in complexes with one another: FZD7, TGFA [PMID 14734786].
- Found in complexes with one another: FZD7, TGFB1 [PMID 14734786].
- Found in complexes with one another: FZD7, TGFB2 [PMID 14734786].
- Found in complexes with one another: FZD7, TGFB3 [PMID 14734786].
- Found in complexes with one another: FZD7, THPO [PMID 14734786].
- Found in complexes with one another: FZD7, TNF [PMID 14734786].
- Found in complexes with one another: FZD7, TNFSF10 [PMID 14734786].
- Found in complexes with one another: FZD7, TRH [PMID 14734786].
- Found in complexes with one another: FZD7, TSHB [PMID 14734786].
- Found in complexes with one another: FZD7, TXLNA [PMID 14734786].
- Found in complexes with one another: FZD7, VEGFA [PMID 14734786].
- Found in complexes with one another: FZD7, VEGFB [PMID 14734786].
- Found in complexes with one another: FZD7, VEGFC [PMID 14734786].
- Found in complexes with one another: FZD7, VEGFD [PMID 14734786].
- Found in complexes with one another: FZD7, VIP [PMID 14734786].
- Found in complexes with one another: FZD7, WNT1 [PMID 14734786].
- Found in complexes with one another: FZD7, WNT10A [PMID 14734786].
- Found in complexes with one another: FZD7, WNT10B [PMID 14734786].
- Found in complexes with one another: FZD7, WNT11 [PMID 14734786].
- Found in complexes with one another: FZD7, WNT16 [PMID 14734786].
- Found in complexes with one another: FZD7, WNT2 [PMID 14734786].
- Found in complexes with one another: FZD7, WNT2B [PMID 14734786].
- Found in complexes with one another: FZD7, WNT3 [PMID 14734786].
- Found in complexes with one another: FZD7, WNT3A [PMID 14734786].
- Found in complexes with one another: FZD7, WNT4 [PMID 14734786].
- Found in complexes with one another: FZD7, WNT5A [PMID 14734786].
- Found in complexes with one another: FZD7, WNT5B [PMID 14734786].
- Found in complexes with one another: FZD7, WNT6 [PMID 14734786].
- Found in complexes with one another: FZD7, WNT7A [PMID 14734786].
- Found in complexes with one another: FZD7, WNT7B [PMID 14734786].
- Found in complexes with one another: FZD7, WNT8A [PMID 14734786].
- Found in complexes with one another: FZD7, WNT8B [PMID 14734786].
- Found in complexes with one another: FZD7, WNT9A [PMID 14734786].
- Found in complexes with one another: FZD7, WNT9B [PMID 14734786].
- Found in complexes with one another: FZD8, GNAI1, GNB3, GNGT2 [PMID 14734786].
- Found in complexes with one another: FZD8, GNAI2, GNB5 [PMID 14734786].
- Found in complexes with one another: AGT, FZD8 [PMID 14734786].
- Found in complexes with one another: AREG, FZD8 [PMID 14734786].
- Found in complexes with one another: AVP, FZD8 [PMID 14734786].
- Found in complexes with one another: BDNF, FZD8 [PMID 14734786].
- Found in complexes with one another: BMP10, FZD8 [PMID 14734786].
- Found in complexes with one another: BMP15, FZD8 [PMID 14734786].
- Found in complexes with one another: BMP2, FZD8 [PMID 14734786].
- Found in complexes with one another: BMP3, FZD8 [PMID 14734786].
- Found in complexes with one another: BMP4, FZD8 [PMID 14734786].
- Found in complexes with one another: BMP5, FZD8 [PMID 14734786].
- Found in complexes with one another: BMP6, FZD8 [PMID 14734786].
- Found in complexes with one another: BMP7, FZD8 [PMID 14734786].
- Found in complexes with one another: BMP8B, FZD8 [PMID 14734786].
- Found in complexes with one another: BTC, FZD8 [PMID 14734786].
- Found in complexes with one another: CALCA, FZD8 [PMID 14734786].
- Found in complexes with one another: CALCB, FZD8 [PMID 14734786].
- Found in complexes with one another: CCK, FZD8 [PMID 14734786].
- Found in complexes with one another: CD40LG, FZD8 [PMID 14734786].
- Found in complexes with one another: CD80, FZD8 [PMID 14734786].
- Found in complexes with one another: CD86, FZD8 [PMID 14734786].
- Found in complexes with one another: CGA, FZD8 [PMID 14734786].
- Found in complexes with one another: CRH, FZD8 [PMID 14734786].
- Found in complexes with one another: CSF2, FZD8 [PMID 14734786].
- Found in complexes with one another: CSF3, FZD8 [PMID 14734786].
- Found in complexes with one another: CXCL8, FZD8 [PMID 14734786].
- Found in complexes with one another: DBI, FZD8 [PMID 14734786].
- Found in complexes with one another: DHH, FZD8 [PMID 14734786].
- Found in complexes with one another: DLL1, FZD8 [PMID 14734786].
- Found in complexes with one another: DLL3, FZD8 [PMID 14734786].
- Found in complexes with one another: DLL4, FZD8 [PMID 14734786].
- Found in complexes with one another: EDN1, FZD8 [PMID 14734786].
- Found in complexes with one another: EDN2, FZD8 [PMID 14734786].
- Found in complexes with one another: EDN3, FZD8 [PMID 14734786].
- Found in complexes with one another: EGF, FZD8 [PMID 14734786].
- Found in complexes with one another: EPO, FZD8 [PMID 14734786].
- Found in complexes with one another: EREG, FZD8 [PMID 14734786].
- Found in complexes with one another: FASLG, FZD8 [PMID 14734786].
- Found in complexes with one another: FGF1, FZD8 [PMID 14734786].
- Found in complexes with one another: FGF10, FZD8 [PMID 14734786].
- Found in complexes with one another: FGF11, FZD8 [PMID 14734786].
- Found in complexes with one another: FGF13, FZD8 [PMID 14734786].
- Found in complexes with one another: FGF14, FZD8 [PMID 14734786].
- Found in complexes with one another: FGF16, FZD8 [PMID 14734786].
- Found in complexes with one another: FGF17, FZD8 [PMID 14734786].
- Found in complexes with one another: FGF18, FZD8 [PMID 14734786].
- Found in complexes with one another: FGF19, FZD8 [PMID 14734786].
- Found in complexes with one another: FGF2, FZD8 [PMID 14734786].
- Found in complexes with one another: FGF20, FZD8 [PMID 14734786].
- Found in complexes with one another: FGF21, FZD8 [PMID 14734786].
- Found in complexes with one another: FGF22, FZD8 [PMID 14734786].
- Found in complexes with one another: FGF23, FZD8 [PMID 14734786].
- Found in complexes with one another: FGF3, FZD8 [PMID 14734786].
- Found in complexes with one another: FGF4, FZD8 [PMID 14734786].
- Found in complexes with one another: FGF5, FZD8 [PMID 14734786].
- Found in complexes with one another: FGF6, FZD8 [PMID 14734786].
- Found in complexes with one another: FGF7, FZD8 [PMID 14734786].
- Found in complexes with one another: FGF8, FZD8 [PMID 14734786].
- Found in complexes with one another: FGF9, FZD8 [PMID 14734786].
- Found in complexes with one another: FSHB, FZD8 [PMID 14734786].
- Found in complexes with one another: FZD8, GAL [PMID 14734786].
- Found in complexes with one another: FZD8, GAST [PMID 14734786].
- Found in complexes with one another: FZD8, GCG [PMID 14734786].
- Found in complexes with one another: FZD8, GDF10 [PMID 14734786].
- Found in complexes with one another: FZD8, GDF11 [PMID 14734786].
- Found in complexes with one another: FZD8, GDF2 [PMID 14734786].
- Found in complexes with one another: FZD8, GDF3 [PMID 14734786].
- Found in complexes with one another: FZD8, GDF5 [PMID 14734786].
- Found in complexes with one another: FZD8, GDF6 [PMID 14734786].
- Found in complexes with one another: FZD8, GDF7 [PMID 14734786].
- Found in complexes with one another: FZD8, GDF9 [PMID 14734786].
- Found in complexes with one another: FZD8, GDNF [PMID 14734786].
- Found in complexes with one another: FZD8, GH1 [PMID 14734786].
- Found in complexes with one another: FZD8, GHRH [PMID 14734786].
- Found in complexes with one another: FZD8, GIP [PMID 14734786].
- Found in complexes with one another: FZD8, GNRH1 [PMID 14734786].
- Found in complexes with one another: FZD8, GRP [PMID 14734786].
- Found in complexes with one another: FZD8, HBEGF [PMID 14734786].
- Found in complexes with one another: FZD8, HGF [PMID 14734786].
- Found in complexes with one another: FZD8, IFNA1 [PMID 14734786].
- Found in complexes with one another: FZD8, IFNA10 [PMID 14734786].
- Found in complexes with one another: FZD8, IFNA13 [PMID 14734786].
- Found in complexes with one another: FZD8, IFNA14 [PMID 14734786].
- Found in complexes with one another: FZD8, IFNA16 [PMID 14734786].
- Found in complexes with one another: FZD8, IFNA17 [PMID 14734786].
- Found in complexes with one another: FZD8, IFNA2 [PMID 14734786].
- Found in complexes with one another: FZD8, IFNA21 [PMID 14734786].
- Found in complexes with one another: FZD8, IFNA4 [PMID 14734786].
- Found in complexes with one another: FZD8, IFNA5 [PMID 14734786].
- Found in complexes with one another: FZD8, IFNA6 [PMID 14734786].
- Found in complexes with one another: FZD8, IFNA7 [PMID 14734786].
- Found in complexes with one another: FZD8, IFNA8 [PMID 14734786].
- Found in complexes with one another: FZD8, IFNB1 [PMID 14734786].
- Found in complexes with one another: FZD8, IFNG [PMID 14734786].
- Found in complexes with one another: FZD8, IFNW1 [PMID 14734786].
- Found in complexes with one another: FZD8, IGF1 [PMID 14734786].
- Found in complexes with one another: FZD8, IGF2 [PMID 14734786].
- Found in complexes with one another: FZD8, IHH [PMID 14734786].
- Found in complexes with one another: FZD8, IL10 [PMID 14734786].
- Found in complexes with one another: FZD8, IL11 [PMID 14734786].
- Found in complexes with one another: FZD8, IL12A [PMID 14734786].
- Found in complexes with one another: FZD8, IL12B [PMID 14734786].
- Found in complexes with one another: FZD8, IL13 [PMID 14734786].
- Found in complexes with one another: FZD8, IL15 [PMID 14734786].
- Found in complexes with one another: FZD8, IL16 [PMID 14734786].
- Found in complexes with one another: FZD8, IL17A [PMID 14734786].
- Found in complexes with one another: FZD8, IL18 [PMID 14734786].
- Found in complexes with one another: FZD8, IL1A [PMID 14734786].
- Found in complexes with one another: FZD8, IL1B [PMID 14734786].
- Found in complexes with one another: FZD8, IL3 [PMID 14734786].
- Found in complexes with one another: FZD8, IL4 [PMID 14734786].
- Found in complexes with one another: FZD8, IL5 [PMID 14734786].
- Found in complexes with one another: FZD8, IL6 [PMID 14734786].
- Found in complexes with one another: FZD8, IL7 [PMID 14734786].
- Found in complexes with one another: FZD8, IL9 [PMID 14734786].
- Found in complexes with one another: FZD8, INHA [PMID 14734786].
- Found in complexes with one another: FZD8, INHBA [PMID 14734786].
- Found in complexes with one another: FZD8, INHBB [PMID 14734786].
- Found in complexes with one another: FZD8, INHBC [PMID 14734786].
- Found in complexes with one another: FZD8, INHBE [PMID 14734786].
- Found in complexes with one another: FZD8, INS [PMID 14734786].
- Found in complexes with one another: FZD8, JAG1 [PMID 14734786].
- Found in complexes with one another: FZD8, JAG2 [PMID 14734786].
- Found in complexes with one another: FZD8, KITLG [PMID 14734786].
- Found in complexes with one another: FZD8, KNG1 [PMID 14734786].
- Found in complexes with one another: FZD8, LEP [PMID 14734786].
- Found in complexes with one another: FZD8, LHB [PMID 14734786].
- Found in complexes with one another: FZD8, LIF [PMID 14734786].
- Found in complexes with one another: FZD8, LTA [PMID 14734786].
- Found in complexes with one another: FZD8, MLN [PMID 14734786].
- Found in complexes with one another: FZD8, MSTN [PMID 14734786].
- Found in complexes with one another: FZD8, NDP [PMID 14734786].
- Found in complexes with one another: FZD8, NGF [PMID 14734786].
- Found in complexes with one another: FZD8, NODAL [PMID 14734786].
- Found in complexes with one another: FZD8, NPPA [PMID 14734786].
- Found in complexes with one another: FZD8, NPY [PMID 14734786].
- Found in complexes with one another: FZD8, NRG1 [PMID 14734786].
- Found in complexes with one another: FZD8, NRG2 [PMID 14734786].
- Found in complexes with one another: FZD8, NRG3 [PMID 14734786].
- Found in complexes with one another: FZD8, NRG4 [PMID 14734786].
- Found in complexes with one another: FZD8, NTF3 [PMID 14734786].
- Found in complexes with one another: FZD8, NTF4 [PMID 14734786].
- Found in complexes with one another: FZD8, OXT [PMID 14734786].
- Found in complexes with one another: FZD8, PDGFA [PMID 14734786].
- Found in complexes with one another: FZD8, PDGFB [PMID 14734786].
- Found in complexes with one another: FZD8, POMC [PMID 14734786].
- Found in complexes with one another: FZD8, PPY [PMID 14734786].
- Found in complexes with one another: FZD8, PRL [PMID 14734786].
- Found in complexes with one another: FZD8, PRLH [PMID 14734786].
- Found in complexes with one another: FZD8, PYY [PMID 14734786].
- Found in complexes with one another: FZD8, SCT [PMID 14734786].
- Found in complexes with one another: FZD8, SHH [PMID 14734786].
- Found in complexes with one another: FZD8, SST [PMID 14734786].
- Found in complexes with one another: FZD8, TAC1 [PMID 14734786].
- Found in complexes with one another: FZD8, TAC3 [PMID 14734786].
- Found in complexes with one another: FZD8, TGFA [PMID 14734786].
- Found in complexes with one another: FZD8, TGFB1 [PMID 14734786].
- Found in complexes with one another: FZD8, TGFB2 [PMID 14734786].
- Found in complexes with one another: FZD8, TGFB3 [PMID 14734786].
- Found in complexes with one another: FZD8, THPO [PMID 14734786].
- Found in complexes with one another: FZD8, TNF [PMID 14734786].
- Found in complexes with one another: FZD8, TNFSF10 [PMID 14734786].
- Found in complexes with one another: FZD8, TRH [PMID 14734786].
- Found in complexes with one another: FZD8, TSHB [PMID 14734786].
- Found in complexes with one another: FZD8, TXLNA [PMID 14734786].
- Found in complexes with one another: FZD8, VEGFA [PMID 14734786].
- Found in complexes with one another: FZD8, VEGFB [PMID 14734786].
- Found in complexes with one another: FZD8, VEGFC [PMID 14734786].
- Found in complexes with one another: FZD8, VEGFD [PMID 14734786].
- Found in complexes with one another: FZD8, VIP [PMID 14734786].
- Found in complexes with one another: FZD8, WNT1 [PMID 14734786].
- Found in complexes with one another: FZD8, WNT10A [PMID 14734786].
- Found in complexes with one another: FZD8, WNT10B [PMID 14734786].
- Found in complexes with one another: FZD8, WNT11 [PMID 14734786].
- Found in complexes with one another: FZD8, WNT16 [PMID 14734786].
- Found in complexes with one another: FZD8, WNT2 [PMID 14734786].
- Found in complexes with one another: FZD8, WNT2B [PMID 14734786].
- Found in complexes with one another: FZD8, WNT3 [PMID 14734786].
- Found in complexes with one another: FZD8, WNT3A [PMID 14734786].
- Found in complexes with one another: FZD8, WNT4 [PMID 14734786].
- Found in complexes with one another: FZD8, WNT5A [PMID 14734786].
- Found in complexes with one another: FZD8, WNT5B [PMID 14734786].
- Found in complexes with one another: FZD8, WNT6 [PMID 14734786].
- Found in complexes with one another: FZD8, WNT7A [PMID 14734786].
- Found in complexes with one another: FZD8, WNT7B [PMID 14734786].
- Found in complexes with one another: FZD8, WNT8A [PMID 14734786].
- Found in complexes with one another: FZD8, WNT8B [PMID 14734786].
- Found in complexes with one another: FZD8, WNT9A [PMID 14734786].
- Found in complexes with one another: FZD8, WNT9B [PMID 14734786].
- Found in complexes with one another: FZD9, GNAI1, GNB3, GNGT2 [PMID 14734786].
- Found in complexes with one another: FZD9, GNAI2, GNB5 [PMID 14734786].
- Found in complexes with one another: AGT, FZD9 [PMID 14734786].
- Found in complexes with one another: AREG, FZD9 [PMID 14734786].
- Found in complexes with one another: AVP, FZD9 [PMID 14734786].
- Found in complexes with one another: BDNF, FZD9 [PMID 14734786].
- Found in complexes with one another: BMP10, FZD9 [PMID 14734786].
- Found in complexes with one another: BMP15, FZD9 [PMID 14734786].
- Found in complexes with one another: BMP2, FZD9 [PMID 14734786].
- Found in complexes with one another: BMP3, FZD9 [PMID 14734786].
- Found in complexes with one another: BMP4, FZD9 [PMID 14734786].
- Found in complexes with one another: BMP5, FZD9 [PMID 14734786].
- Found in complexes with one another: BMP6, FZD9 [PMID 14734786].
- Found in complexes with one another: BMP7, FZD9 [PMID 14734786].
- Found in complexes with one another: BMP8B, FZD9 [PMID 14734786].
- Found in complexes with one another: BTC, FZD9 [PMID 14734786].
- Found in complexes with one another: CALCA, FZD9 [PMID 14734786].
- Found in complexes with one another: CALCB, FZD9 [PMID 14734786].
- Found in complexes with one another: CCK, FZD9 [PMID 14734786].
- Found in complexes with one another: CD40LG, FZD9 [PMID 14734786].
- Found in complexes with one another: CD80, FZD9 [PMID 14734786].
- Found in complexes with one another: CD86, FZD9 [PMID 14734786].
- Found in complexes with one another: CGA, FZD9 [PMID 14734786].
- Found in complexes with one another: CRH, FZD9 [PMID 14734786].
- Found in complexes with one another: CSF2, FZD9 [PMID 14734786].
- Found in complexes with one another: CSF3, FZD9 [PMID 14734786].
- Found in complexes with one another: CXCL8, FZD9 [PMID 14734786].
- Found in complexes with one another: DBI, FZD9 [PMID 14734786].
- Found in complexes with one another: DHH, FZD9 [PMID 14734786].
- Found in complexes with one another: DLL1, FZD9 [PMID 14734786].
- Found in complexes with one another: DLL3, FZD9 [PMID 14734786].
- Found in complexes with one another: DLL4, FZD9 [PMID 14734786].
- Found in complexes with one another: EDN1, FZD9 [PMID 14734786].
- Found in complexes with one another: EDN2, FZD9 [PMID 14734786].
- Found in complexes with one another: EDN3, FZD9 [PMID 14734786].
- Found in complexes with one another: EGF, FZD9 [PMID 14734786].
- Found in complexes with one another: EPO, FZD9 [PMID 14734786].
- Found in complexes with one another: EREG, FZD9 [PMID 14734786].
- Found in complexes with one another: FASLG, FZD9 [PMID 14734786].
- Found in complexes with one another: FGF1, FZD9 [PMID 14734786].
- Found in complexes with one another: FGF10, FZD9 [PMID 14734786].
- Found in complexes with one another: FGF11, FZD9 [PMID 14734786].
- Found in complexes with one another: FGF13, FZD9 [PMID 14734786].
- Found in complexes with one another: FGF14, FZD9 [PMID 14734786].
- Found in complexes with one another: FGF16, FZD9 [PMID 14734786].
- Found in complexes with one another: FGF17, FZD9 [PMID 14734786].
- Found in complexes with one another: FGF18, FZD9 [PMID 14734786].
- Found in complexes with one another: FGF19, FZD9 [PMID 14734786].
- Found in complexes with one another: FGF2, FZD9 [PMID 14734786].
- Found in complexes with one another: FGF20, FZD9 [PMID 14734786].
- Found in complexes with one another: FGF21, FZD9 [PMID 14734786].
- Found in complexes with one another: FGF22, FZD9 [PMID 14734786].
- Found in complexes with one another: FGF23, FZD9 [PMID 14734786].
- Found in complexes with one another: FGF3, FZD9 [PMID 14734786].
- Found in complexes with one another: FGF4, FZD9 [PMID 14734786].
- Found in complexes with one another: FGF5, FZD9 [PMID 14734786].
- Found in complexes with one another: FGF6, FZD9 [PMID 14734786].
- Found in complexes with one another: FGF7, FZD9 [PMID 14734786].
- Found in complexes with one another: FGF8, FZD9 [PMID 14734786].
- Found in complexes with one another: FGF9, FZD9 [PMID 14734786].
- Found in complexes with one another: FSHB, FZD9 [PMID 14734786].
- Found in complexes with one another: FZD9, GAL [PMID 14734786].
- Found in complexes with one another: FZD9, GAST [PMID 14734786].
- Found in complexes with one another: FZD9, GCG [PMID 14734786].
- Found in complexes with one another: FZD9, GDF10 [PMID 14734786].
- Found in complexes with one another: FZD9, GDF11 [PMID 14734786].
- Found in complexes with one another: FZD9, GDF2 [PMID 14734786].
- Found in complexes with one another: FZD9, GDF3 [PMID 14734786].
- Found in complexes with one another: FZD9, GDF5 [PMID 14734786].
- Found in complexes with one another: FZD9, GDF6 [PMID 14734786].
- Found in complexes with one another: FZD9, GDF7 [PMID 14734786].
- Found in complexes with one another: FZD9, GDF9 [PMID 14734786].
- Found in complexes with one another: FZD9, GDNF [PMID 14734786].
- Found in complexes with one another: FZD9, GH1 [PMID 14734786].
- Found in complexes with one another: FZD9, GHRH [PMID 14734786].